CMPK2 (Homo sapiens): relations recorded in Comparative Toxicogenomics Database
Gene-to-gene relations here were derived automatically, often by joining two papers through a shared chemical. They need not mean that one gene acts on the other.

CMPK2 has its expression controlled by PPARG.
CMPK2 is affected by (-)-epigallocatechin 3-gallate [PMID 32512070]; 1-chloro-2,4-dinitrobenzene [PMID 17374397]; 17beta-estradiol [PMID 20660070, 21185374]; 4-(ethoxymethylene)-2-phenyloxazol-5-one [PMID 17374397]; Arsenic [PMID 25304211]; GW 9662 [PMID 34269108]; S-(1,2-dichlorovinyl)-L-cysteine [PMID 35811015]; aflatoxin B1 [PMID 27153756]; all-trans-retinoic acid [PMID 33167477]; alpha phellandrene [PMID 25075043]; belinostat [PMID 27188386]; benzo[a]pyrene [PMID 27901495]; benzo[e]pyrene [PMID 30157460]; bisphenol A [PMID 26063408, 27685785]; cannabidiol [PMID 34269108]; carbamazepine [PMID 24752500]; cisplatin [PMID 27594783]; cyclosporin A [PMID 27989131]; diclofenac [PMID 24752500]; doxorubicin [PMID 29803840]; hydroquinone [PMID 31256213]; iron dichloride [PMID 35984750]; lead(0) [PMID 28903495]; lipopolysaccharide [PMID 25890327, 34269108, 35811015]; methapyrilene [PMID 30157460].
CMPK2 is affected by nickel atom [PMID 25583101]; nickel sulfate [PMID 17374397]; niclosamide [PMID 36318118]; paracetamol [PMID 17942131, 21420995, 22230336]; perfluorooctanoic acid [PMID 37738295]; progesterone [PMID 20660070]; quercetin [PMID 21632981]; sodium arsenite [PMID 28589171, 28595984, 34032870]; valproic acid [PMID 23179753, 24383497, 24935251, 25192806].
CMPK2 is in a complex with PPARG.